ZDB-PUB-160823-6 Fscn1a and endoderm development _ 2
Organism: Danio rerio
Type: Gene Ontology causal activity model

Steps, upstream to downstream:
1. actin filament binding, enabled by fscn1a [sequence orthology, sequence similarity: PMID 27545838]
   occurs in: cellular_component
   is causally upstream of or within step 4 (receptor internalization) [mutant phenotype, sequence orthology: PMID 27545838]

2. protein-macromolecule adaptor activity, enabled by fscn1a [mutant phenotype, sequence orthology, sequence similarity: PMID 27545838]
   is causally upstream of or within step 6 (endoderm development) [mutant phenotype: PMID 27545838]; step 4 (receptor internalization) [mutant phenotype, sequence orthology, sequence similarity: PMID 27545838]

3. signaling receptor binding, enabled by fscn1a [direct assay: PMID 27545838]
   occurs in: cellular_component
   is causally upstream of or within step 4 (receptor internalization) [mutant phenotype, sequence orthology, sequence similarity: PMID 27545838]

4. receptor internalization
   has end location: early endosome [PMID 27545838]
   part of: nodal signaling pathway [PMID 27545838]

5. nodal signaling pathway
   positively regulates (+) step 7 (gene expression) [mutant phenotype: PMID 27545838]; step 6 (endoderm development) [mutant phenotype: PMID 27545838]

6. endoderm development
   is causally upstream of digestive tract development [author statement supported by traceable reference, mutant phenotype: PMID 27545838]; liver development [author statement supported by traceable reference, mutant phenotype: PMID 27545838]; endocrine pancreas development [author statement supported by traceable reference, mutant phenotype: PMID 27545838]; pharyngeal system development [author statement supported by traceable reference, mutant phenotype: PMID 27545838]

7. gene expression
   occurs in: presumptive endoderm [PMID 27545838]
   output: fscn1a [PMID 27545838]

8. activity of ndr1 [author statement supported by traceable reference: PMID 27545838]
   part of: nodal signaling pathway [PMID 27545838]

9. activity of tdgf1 [author statement supported by traceable reference: PMID 27545838]
   part of: nodal signaling pathway [PMID 27545838]

Gene products: fscn1a, ndr1, tdgf1